MNXR100187: Glucomannan transport via ABC system

Reaction: Glucomannan (n=6 repeat units, glc beta-1,4 man) (MNXM146570) [side 1] + H(+) (MNXM1) [side 1] + ADP (MNXM40333) [side 1] + phosphate (MNXM9) [side 1] = Glucomannan (n=6 repeat units, glc beta-1,4 man) (MNXM146570) [side 2] + ATP (MNXM3) [side 1] + H2O (WATER) [side 1]
Mass and charge balanced. Transport between compartments.
Compounds:
- Glucomannan (n=6 repeat units, glc beta-1,4 man) (MNXM146570; biggM:glcman6)
- H(+) (MNXM1; mnx:PROTON), H, charge 1, SMILES [H+]
- ADP (MNXM40333; chebi:456216), C10H12N5O10P2, charge -3, SMILES NC1=NC=NC2=C1N=CN2[C@@H]1O[C@H](COP(=O)([O-])OP(=O)([O-])[O-])[C@@H](O)[C@H]1O
- phosphate (MNXM9; chebi:43474), HO4P, charge -2, SMILES [H]OP(=O)([O-])[O-]
- ATP (MNXM3; chebi:30616), C10H12N5O13P3, charge -4, SMILES NC1=NC=NC2=C1N=CN2[C@@H]1O[C@H](COP(=O)([O-])OP(=O)([O-])OP(=O)([O-])[O-])[C@@H](O)[C@H]1O
- H2O (WATER; mnx:WATER), H2O, charge 0, SMILES [H]O[H]

The same reaction in each source database:
- BiGG GLCMAN6abc (Glucomannan transport via ABC system): ADP C10H12N5O10P2 [cytosol] + H+ [cytosol] + Phosphate [cytosol] + Glucomannan (n=6 repeat units, glc beta-1,4 man) [cytosol] = ATP C10H12N5O13P3 [cytosol] + H2O H2O [cytosol] + Glucomannan (n=6 repeat units, glc beta-1,4 man) [extracellular]
